Pathway: pyrroloquinoline quinone biosynthesis
Organism: Klebsiella pneumoniae subsp. pneumoniae (strain ATCC 700721 / MGH 78578)

Class: Cofactor biosynthesis

Member: Coenzyme PQQ synthesis protein B, gene pqqB (KPN78578_17800), UniProt A6T9H0
  Function: May be involved in the transport of PQQ or its precursor to the periplasm.
  Evidence for the pathway: by sequence model
Member: Pyrroloquinoline-quinone synthase, gene pqqC (KPN78578_17810), UniProt A6T9H1, EC 1.3.3.11
  6-(2-amino-2-carboxyethyl)-7,8-dioxo-1,2,3,4,7,8-hexahydroquinoline-2,4-dicarboxylate + 3 O2 = pyrroloquinoline quinone + 2 H2O2 + 2 H2O + H(+) [RHEA:10692]
  Evidence for the pathway: by sequence model
Member: PqqA peptide cyclase, gene pqqE (KPN78578_17820), UniProt A6T9H2, EC 1.21.98.4
  [PQQ precursor protein] + S-adenosyl-L-methionine = E-Y cross-linked-[PQQ precursor protein] + 5'-deoxyadenosine + L-methionine + H(+) [RHEA:56836]
  Cofactors: [4Fe-4S] cluster
  Function: Catalyzes the cross-linking of a glutamate residue and a tyrosine residue in the PqqA protein as part of the biosynthesis of pyrroloquinoline quinone (PQQ).
  Evidence for the pathway: by sequence model
